7(8)-epoxy-17R-hydroxy-docosahexaenoate (cpd31829) in ModelSEED biochemistry

formula C22H29O4, charge -1, mass 357.469; SMILES CC/C=C\C[C@@H](O)/C=C/C=C\C=C\C=C\C1OC1C/C=C\CCC(=O)[O-]; InChIKey BOFBVWROGCPAFH-ZIVUHKPCSA-M

Synonyms: 7S,8S-epoxy-17R-HDHA; 7S,8S-epoxy-17R-hydroxy-4Z,9E,11E,13Z,15E,19Z-docosahexaenoate; 7S,8S-epoxy-17R-hydroxy-4Z,9E,11E,13Z,15E,19Z-docosahexaenoic acid

MetaCyc CPD66-75

Formed in:
- (4Z,7S,8E,10Z,13Z,15E,17R,19Z)-7-hydroperoxy17-hydroxydocosa-4,8,10,13,15,19-hexaenoate => H2O + 7(8)-epoxy-17R-hydroxy-docosahexaenoate (rxn48358)
Consumed in:
- H2O + 7(8)-epoxy-17R-hydroxy-docosahexaenoate <=> 7S,16R,17R-trihydroxy-4Z,8E,10Z,12E,14E,19Z-docosahexaenoate (rxn43886)
- H2O + 7(8)-epoxy-17R-hydroxy-docosahexaenoate <=> 7S,8R,17R-trihydroxy-4Z,9E,11E,13Z,15E,19Z-docosahexaenoate (rxn46167)